Organism: Homo sapiens
Source: DisGeNet, disease

Members (16):
AKT1, APC, CD44, CYP26A1, EGFR, F5, FMO3, GREM1, ITIH4, LRG1, MCC, MSH3, MUTYH, NTHL1, PTGS2, SOD2

Category: Familial Intestinal Polyposis